Brain tissue
Organism: Homo sapiens
Source: UniProt tissue, tissue

Members (4):
- ADAMTSL4, NAGS, NR4A2, PRR7